impaired olfactory function (anosmia)
Key event 1873, AOP-Wiki

Level of organisation: Organ
Organ: nose epithelium
Upstream events: Sustentacular cells, decrease; olfactory sensory neurons, decrease; Olfactory epithelium degeneration

Part of:
- SARS-CoV-2 infection of olfactory epithelium leading to impaired olfactory function (short-term anosmia) (AOP 394, as adverse outcome)